Relations of Homo sapiens HELLS in Comparative Toxicogenomics Database, through Pathway Commons
This database curates links between chemicals and genes. Its gene-to-gene pairs are inferred by rule, often only because both genes are linked to the same chemical, so the cited papers may not show a direct effect.

HELLS has its expression controlled by FGF2 [PMID 37664457]; PPARA [PMID 19710929].
HELLS is affected by (-)-demecolcine [PMID 23649840]; 14-Deoxy-11,12-didehydroandrographolide [PMID 22101062]; 17beta-estradiol [PMID 19167446, 25210133]; 2,3,7,8-tetrachlorodibenzodioxine [PMID 20106945, 21215274, 33387578]; Copper [PMID 20971185]; Dasatinib [PMID 20579391]; Delta(9)-tetrahydrocannabinol [PMID 29691375]; Enterolactone [PMID 19167446]; FR900359 [PMID 37730182]; L-ascorbic acid [PMID 26424790]; Lasiocarpine [PMID 32234424]; Resveratrol [PMID 15767336, 19167446, 25905778]; Vincristine [PMID 23649840]; acrolein [PMID 32699268]; aflatoxin B1 [PMID 19770486, 20106945, 22100608, 30157460]; aflatoxin M1 [PMID 30928695]; all-trans-retinoic acid [PMID 33167477]; alpha-pinene [PMID 32699268]; azathioprine [PMID 22623647]; bazedoxifene [PMID 19914376]; benzo[a]pyrene [PMID 20504355, 32234424]; benzo[a]pyrene diol epoxide I [PMID 20018196, 20382639]; bisphenol A [PMID 21786754, 25181051, 29275510, 30816183, 30903817, 32387340 and 1 more]; caffeine [PMID 35688186]; calcitriol [PMID 21592394].
HELLS is affected by cisplatin [PMID 21151649, 27594783]; coumarin [PMID 35688186]; coumestrol [PMID 19167446]; cyclosporin A [PMID 20106945, 22147139, 25562108]; deguelin [PMID 33512557]; dexamethasone [PMID 26424790]; dicrotophos [PMID 28302478]; diethylstilbestrol [PMID 36621641]; dioxygen [PMID 26516004]; formaldehyde [PMID 23649840]; glycerol 2-phosphate [PMID 26424790]; irinotecan [PMID 18927307]; ivermectin [PMID 32959892]; methyl methanesulfonate [PMID 23649840]; methylmercury chloride [PMID 28001369]; nickel atom [PMID 25583101]; ozone [PMID 32699268]; paracetamol [PMID 22230336]; perfluorooctanoic acid [PMID 26879310]; phenethyl isothiocyanate [PMID 26678675]; picoxystrobin [PMID 33512557]; pirinixic acid [PMID 19710929]; progesterone [PMID 16966611, 21795739, 22238285]; quercetin [PMID 21632981]; sodium arsenite [PMID 29301061, 34032870].
HELLS is affected by sunitinib [PMID 31533062]; testosterone [PMID 21592394]; thimerosal [PMID 27188386]; urethane [PMID 28818685]; valproic acid [PMID 23179753, 25979313, 27188386, 29154799]; volatile organic compound [PMID 32699268]; vorinostat [PMID 27188386].